SynGO synapse annotation of Stx4
Organism: Rattus norvegicus
Type: Gene Ontology causal activity model
Rationale: Kennedy et al aim to provide experimental evidence for exocytosis at dendritic postsynaptic membranes. The authors take advantage of a two-color reporters by fusing transferrin receptor and/or GluA1 to mCherry and SEP-tag (PHluorin variant) in order to monitor trafficking of RE. Furthermore, the authors demonstrate by shRNA and expression of dominant negative soluble version of stx4 that the protein is required for exocytosis of RE. Both approaches reduce transferrin cycling to the PM in response to stimulation (glycine/bicuculline). Kennedy et al aim to validate their findings by a controversial method of whole IgG-mediated cross-linking of exogenously HA-tagged syntaxin-4 prior to stimulation and observe reduced exocytosis (by means of fluorescent detection of RE cargo translocation to the membrane). Although these results only indirectly suggest involvement of Q SNARE molecule syntaxin 4 in postsynaptic RE exocytosis, they remain controversial (see Jurado et al 2013, Neuron and additional literature).. Experimental description: - "Hippocampal neuron cultures were prepared from E18 rat embryos and grown on 18 mm poly-D-lysine coated coverslips as previously described (Ehlers, 2000). " Generation of Recombinant Stx3ΔTM and Stx4ΔTM Recombinant Stx4ΔTM and Stx3ΔTM were generated as N-terminal GST fusion proteins by cloning sequences corresponding to amino acids 2-273 of human Stx4 and amino acids 2-262 of Stx3 into pGEX-6P-3 (Amersham Biosciences). Extended Experimental Procedures Constructs TfR-SEP was previously described (Park et al., 2006). Human Stx4 and Stx3 clones were provided by Dr. Thomas Weimbs (University of California, Santa Barbara)
Gene products: Stx4

Annotated activities:
1. activity of Stx4 [RNAi, cell-based assay, confocal microscopy, electron microscopy, electrophysiology assay, immunodetection assay, over expression analysis: PMID 20434989]
   part of: exocytic insertion of neurotransmitter receptor to postsynaptic membrane (occurs in glutamatergic synapse (part of hippocampal formation)) [PMID 20434989]